an N-(acyl)ethanolamine plasmalogen (cpd43620) in ModelSEED biochemistry

formula C9H12NO8PR3, charge -1; SMILES */C=C/OC[C@H](COP(=O)([O-])OCCNC(*)=O)OC(*)=O

Synonyms: a (1-alkenyl-2-acyl-glycero-3-phospho-N-(acyl)ethanolamine; a 1-Z-alkenyl-2-acylglycerophospho-N-(acyl)ethanolamine; a plasmenyl-N-(acyl)ethanolamine; an O-1-Z-alk-1-enyl-2-acyl-sn-glycero-3-phospho-N-(acyl)ethanolamine

MetaCyc pNAPE

Consumed in:
- H2O + an N-(acyl)ethanolamine plasmalogen <=> H+ + N-Acylethanolamines + a 2-acyl-1-Z-alk-1-enyl-sn-glycerol 3-phosphoate (rxn59542)
- H2O + an N-(acyl)ethanolamine plasmalogen <=> Fatty-Acids + a 2-lyso-(N-acyl)ethanolamine plasmalogen (rxn60468)